Organism: Salmonella arizonae (strain ATCC BAA-731 / CDC346-86 / RSK2980)

Member: Gamma-aminobutyraldehyde dehydrogenase, gene patD (SARI_01380), UniProt A9MQY3, EC 1.2.1.19, 1.2.1.-
  4-aminobutanal + NAD(+) + H2O => 4-aminobutanoate + NADH + 2 H(+) [RHEA:19105]
  5-aminopentanal + NAD(+) + H2O => 5-aminopentanoate + NADH + 2 H(+) [RHEA:61632]
  Evidence for the pathway: by sequence model

Pathway: Amino-acid degradation in Salmonella arizonae (strain ATCC BAA-731 / CDC346-86 / RSK2980).
